A KEGG ortholog group

Pathways
Oxidative phosphorylation (map00190)
RNA degradation (map03018)

Functional classification
KEGG Orthology (KO) > Brite Hierarchies > Protein families: genetic information processing > Messenger RNA biogenesis
Enzymes > 2. Transferases > 2.7  Transferring phosphorus-containing groups > 2.7.4  Phosphotransferases with a phosphate group as acceptor > 2.7.4.1  ATP-polyphosphate phosphotransferase
Messenger RNA biogenesis > Prokaryotic type > Bacterial mRNA degradation factors > Other RNA degradation factors > Others

This ortholog is polyphosphate kinase.
KEGG ortholog K00937
Symbol: ppk1
EC: 2.7.4.1

Genes in model organisms
Escherichia coli K-12 MG1655: ppk
Mycobacterium tuberculosis H37Rv: ppk1
Pseudomonas aeruginosa PAO1: ppk
Synechocystis sp. PCC 6803: ppk

Cross-references
COG: COG0855
GO: 0008976

References
Kumble KD et al. Phosphohistidyl active sites in polyphosphate kinase of Escherichia coli. Proc Natl Acad Sci U S A 93:14391-5 (1996) PMID:8962061
Blum E et al. Polyphosphate kinase is a component of the Escherichia coli RNA degradosome. Mol Microbiol 26:387-98 (1997) PMID:9383162
